Organism: Wolbachia endosymbiont strain TRS of Brugia malayi
EC: 2.7.7.60, 4.6.1.12
Specific function: Bifunctional enzyme that catalyzes the formation of 4-diphosphocytidyl-2-C-methyl-D-erythritol from CTP and 2-C-methyl-D-erythritol 4-phosphate (MEP) (IspD), and catalyzes the conversion of 4-diphosphocytidyl-2-C-methyl-D-erythritol 2-phosphate (CDP-ME2P) to 2-C-methyl-D-erythritol 2,4-cyclodiphosphate (ME-CPP) with a corresponding release of cytidine 5-monophosphate (CMP) (IspF).
Domains: IspD (PF01128), YgbB (PF02542)

Pathways
Biosynthesis of secondary metabolites (map01110); isopentenyl diphosphate biosynthesis via DXP pathway; Terpenoid backbone biosynthesis (map00900)

Associated metabolites
2-C-Methyl-D-erythritol

Gene Ontology
Biological process: terpenoid biosynthetic process; isopentenyl diphosphate biosynthetic process, methylerythritol 4-phosphate pathway
Molecular function: metal ion binding; 2-C-methyl-D-erythritol 4-phosphate cytidylyltransferase activity; 2-C-methyl-D-erythritol 2,4-cyclodiphosphate synthase activity

References
PMID 15780005

Protein: Bifunctional enzyme IspD/IspF (gene ISPDF, UniProt Q5GSM7, HMDBP12201)